GINsim logical model, repository Gennappio/MicroCpy: NOV-TNBC-GLU-MODEL53-ATP-V8-pH-MCT1D-GLUT1D (part 1 of 2)

Logical model representing MAPK cascades activation following EGFR, FGFR3, TGFBR and DNA damage stimuli.
Proliferation, Apoptosis and Growth arrest outputs (in blue) provide a readout of the contributions of the three main MAPK pathways (ERK, p38, JNK) to cell fate decision.
Input signals are emphasised in pink, whereas the reference MAPK are emphasised in lila.


Species
- EGFR_stimulus: levels 0-1; fixed. Model input  VARIABLE: any stimulus able to induce EGFR activation
- FGFR_stimulus: levels 0-1; fixed. Model input  VARIABLE: any stimulus able to induce FGFR3 activation
- TGFBR_stimulus: levels 0-1; fixed. Model input  VARIABLE: any stimulus able to induce TGFBR activation
- DNA_damage: levels 0-1; fixed. Model input  VARIABLE: DNA damaging agents/therapies action  ATM autophosphorylates itself at serine 1981 in response to DNA damage and some other cellular stresses. PMID:18235226
- Apoptosis: levels 0-1. Phenotype  VARIABLE: apoptosis enablement  Modelling hypotheses: apoptosis is supposed to be enabled when at least a pro-apoptotic component is activated (p53, FOXO3) and no anti-apoptotic components are activated (ERK, BCL2).  FOXO3a promotes apoptosis through activation of PUMA. PMID:20978166  In response to genotoxic stress such as DNA damage, PUMA is transactivated by p53 (leading to apoptosis). PMID:19641508  Caspase 9 is efficiently phosphorylated on Thr125 by ERK in vitro, suggesting that it is targeted directly by ERK in vivo. This is one of the ways ERK plays its anti-apoptotic role.
- Growth_Arrest: levels 0-1. Phenotype  VARIABLE: growth arrest enablement  Cell growth arrest is induced through cyclin-dependent kinase inhibitor p21 WAF1/CIP1. PMID:8614832
- Proliferation: levels 0-1. Proliferation  VARIABLE: proliferation enablement  Proliferation is an output variable of the model.  Modelling hypotheses: proliferation is supposed to be enabled when both MYC and p70 are activated, and p21 (CDK inhibitor) is inactive  PDK1 is a PI3K target, leading to activation of p70 and subsequent cell growth. PMID:12040186  MYC contributes to E2F-induced cell cycle progression. PMID:11805123  Cell growth arrest is induced through cyclin-dependent kinase inhibitor p21 WAF1/CIP1. PMID:8614832
- ERK: levels 0-1. MAPK1 = mitogen-activated protein kinase 1 MAPK3 = mitogen-activated protein kinase 3  VARIABLE: ERK (any isoform) phosphorylation level  Once activated, Raf family members are capable of initiating the phosphorylation cascade, whereby Raf activates MEK, and MEK in turn activates ERK. PMID:17496910  Spry is induced by activated ERK, through phosphorylation on Tyr55. PMID:15173823  Caspase 9 is efficiently phosphorylated on Thr125 by ERK in vitro, suggesting that it is targeted directly by ERK in vivo. This is one of the ways ERK plays its anti-apoptotic role. PMID:12792650  MSK1 and MSK2 are p
- p38: levels 0-1. MAPK11 = mitogen-activated protein kinase 11 MAPK12 = mitogen-activated protein kinase 12 MAPK13 = mitogen-activated protein kinase 13 MAPK14 = mitogen-activated protein kinase 14  VARIABLE: p38 (any isoform) phosphorylation level  p38 and JNK are activated after expression of GADD45, following stress, through MTK1. Expression of GADD45 genes in mammalian cells strongly activates co-expressed MTK1, as well as p38 and JNK, the MAPKs downstream of MTK1. TAO kinases are MAP3Ks that function upstream of p38 and JNK. Activated p38 phosphorylates p53 at several residues, including Ser33, and thereby
- JNK: levels 0-1. MAPK8 = mitogen-activated protein kinase 8 MAPK9 = mitogen-activated protein kinase 9 MAPK10 = mitogen-activated protein kinase 10  VARIABLE: JNK (any isoform) phosphorylation level  p38 and JNK are activated after expression of GADD45, following stress, through MTK1. Expression of GADD45 genes in mammalian cells strongly activates co-expressed MTK1, as well as p38 and JNK, the MAPKs downstream of MTK1. TAO kinases are MAP3Ks that function upstream of p38 and JNK. PMID:21614932  DUSP1 preferentially inactivates JNK and p38. PMID:19436832  JNK phosphorylates MST1 at serine 82, which leads to th
- p53: levels 0-1. TP53 = tumor protein p53  VARIABLE: p53 phosphorylation level  ATM phosphorylates p53 at ser15 and stabilize it. PMID:15140942  Activated p38 phosphorylates p53 at several residues, including Ser33, and thereby increases the transcriptional activity of p53. Activated p53 then induces apoptosis in cells that have suffered extensive DNA damage. When the intensity of the damage is moderate, however, the cell can repair the damage and escape apoptotic cell death by down-regulating p38-p53 signaling. Under these conditions, p53-induced Wip1 phosphatase interacts with activated p38 and selectively d
- p21: levels 0-1. CDKN1A = cyclin-dependent kinase inhibitor 1A (p21, Cip1)  VARIABLE: p21 activation level  p21 is a direct substrate of AKT and this may regulate the subcellular localisation of p21. Phosphorylation of p21 by AKT correlated with its exit from the nucleus and with increased cell cycle progression. PMID:11882383  p21 is transcriptionally induced by the p53 protein. p21 is a CDK inhibitor. PMID:17158541  Cell growth arrest is induced through cyclin-dependent kinase inhibitor p21 WAF1/CIP1. PMID:8614832
- TGFBR: levels 0-1. TGFBR1 = transforming growth factor, beta receptor 1 TGFBR2 = transforming growth factor, beta receptor II (70/80kDa) TGFBR3 = transforming growth factor, beta receptor III  VARIABLE: TGFBR activation level  Smad-dependent gene expression can provoke p38 activation in response to TGFbeta. PMID:21614932  TGF-beta-induced ShcA phosphorylation induces ShcA association with Grb2 and Sos, thereby initiating the well-characterised pathway linking receptor tyrosine kinases with Erk MAP kinases. PMID:17673906
- EGFR: levels 0-1. EGFR = epidermal growth factor receptor  VARIABLE: EGFR activation level  The ubiquitin ligase Cbl interacts with EGFR directly and indirectly through Grb2, promoting ubiquitination and degradation of EGFR PMID:15567848  Spry is induced by activated ERK. It positively regulates EGFR signalling by sequestering Cbl (positive feedback in the model, from Spry to EGFR), whereas it negatively regulates FGFR signalling by sequestering Grb2 from FSR2 (negative feedback in the model, from Spry to FSR2). PMID:15173823  PKC may cause phosphorylation of EGFR, leading to a decrease in its activity. PMID:63
- FGFR: levels 0-1. FGFR3 = fibroblast growth factor receptor 3  VARIABLE: FGFR3 activation level  Grb2, bound to Cbl, does not interact directly with FGFR but, rather, binds to tyrosine-phosphorylated FRS2, promoting ubiquitination and degradation of FRS2 and FGFR PMID:15567848  FGF stimulation leads to phosphorylation of Shp2 on a tyrosine residue that forms a complex with an additional molecule of Grb2. Grb2/Sos complexes are thus recruited directly and indirectly via Shp2 upon tyrosine phosphorylation of FRS2a in response to growth factor stimulation. PMID:11447289  Binding of FGF to FGFR leads to tyrosine ph
- ATM: levels 0-1. ATM = ataxia telangiectasia mutated  VARIABLE: ATM phosphorylation level  ATM autophosphorylates itself at serine 1981 in response to DNA damage and some other cellular stresses. PMID:18235226  Ataxia telangiectasia mutated (ATM) is activated in response to DNA damage and directly phosphorylates TAOK. PMID:18855897  ATM phosphorylates p53 at ser15 and stabilize it. PMID:15140942
- TAOK: levels 0-1. TAOK1 = TAO kinase 1 TAOK2 = TAO kinase 2 TAOK3 = TAO kinase 3  VARIABLE: TAOK (any isoform) phosphorylation level  Ataxia telangiectasia mutated (ATM) is activated in response to DNA damage and directly phosphorylates TAOK. PMID:18855897  TAO kinases are MAP3Ks that function upstream of p38 and JNK. PMID:21614932
- MAX: levels 0-1. MAX = MYC associated factor X  VARIABLE: MAX phosphorylation level  MAX interacts with the transcription factor c-Myc, enabling c-Myc to trans-activate at least a subset of its target genes. MAX is phosphorylated (and activated) by p38, through complex formation. PMID:11274345
- GRB2: levels 0-1. GRB2 = growth factor receptor-bound protein 2  VARIABLE: GRB2 recruitment by activated RTKs  Grb2 is an adaptor protein, normally present in cytosol. It is recruited to the plasma membrane by activated RTKs. Sos is recruited from the cytosol to the plasma membrane as a result of its constitutive interaction with Grb2. It is in an autoinhibited state. PMID:17496910  The signaling pathways activated by FGFRs substantially overlap with those activated by EGFRs. Grb2 molecules recruit the nucleotide exchange factor SOS, leading to the activation of the Ras-MAPK signaling cascade. Grb2 recruits the
- FRS2: levels 0-1. FRS2 = fibroblast growth factor receptor substrate 2  VARIABLE: FRS2 phosphorylation level  FGF stimulation leads to phosphorylation of Shp2 on a tyrosine residue that forms a complex with an additional molecule of Grb2. Grb2/Sos complexes are thus recruited directly and indirectly via Shp2 upon tyrosine phosphorylation of FRS2a in response to growth factor stimulation. PMID:11447289  Spry is induced by activated ERK. It positively regulates EGFR signalling by sequestering Cbl (positive feedback in the model, from Spry to EGFR), whereas it negatively regulates FGFR signalling by sequestering G
- PI3K: levels 0-1. PIK3CA = phosphoinositide-3-kinase, catalytic, alpha polypeptide  VARIABLE: PI3K activation level  Grb2 recruits the docking protein Gab1, which is tyrosine phosphorylated by FGFR, leading to recruitment and activation of the PI3K-Akt cell survival pathway. EGF stimulates a cell survival pathway mediated by phosphoinositide 3-kinase (PI3K) and the protein kinase Akt by an indirect mechanism in which tyrosine phosphorylation of the docking protein Gab1 or ErbB3 by EGFR leads to recruitment and activation of PI3K. PMID:15567848  Recruitment and activation of PI 3-kinase by Gab1 results in a posi
- AP1: levels 0-1. AP-1  VARIABLE: AP-1 formation  AP-1 is a heterodimer comprised of bZIP transcription factors, typically c-Jun and JunD, along with members of the fos (usually c-Fos) and ATF (usually ATF2) families. All bZIP transcription factors contain leucine zippers that enable homo- and heterodimerisation, and AP-1 components are organised into Jun-Jun, Jun-Fos, or Jun-ATF dimers. PMID:11274345  AP-1 mediated gene expression inhibits ERK phosphorylation. PMID:18039929
- PPP2CA: levels 0-1. PPP2CA = protein phosphatase 2, catalytic subunit, alpha isozyme  VARIABLE: PPP2CA activation level  MEK is continuously dephosphorylated by PP2A (PPP2CA), whose activity is stimulated by p38: p38 activity increases the physical association between PP2A and MEK/ERK complex. PMID:18039929
- MEK1_2: levels 0-1. MAP2K1 = mitogen-activated protein kinase kinase 1 MAP2K2 = mitogen-activated protein kinase kinase 2  VARIABLE: MEK (any isoform) phosphorylation level  Once activated, Raf family members are capable of initiating the phosphorylation cascade, whereby Raf activates MEK, and MEK in turn activates ERK. PMID:17496910  MEK is continuously dephosphorylated by PP2A (PPP2CA), whose activity is stimulated by p38: p38 activity increases the physical association between PP2A and MEK/ERK complex. AP-1 mediated gene expression inhibits ERK phosphorylation. PMID:18039929
- DUSP1: levels 0-1. DUSP1 = dual specificity phosphatase 1  VARIABLE: DUSP1 gene expression level  DUSP1 is a CREB target gene. PMID:19815709  DUSP1 preferentially inactivates JNK and p38. PMID:19436832
- MYC: levels 0-1. MYC = v-myc myelocytomatosis viral oncogene homolog (avian)  VARIABLE: MYC activation level (implies gene expression)  Modelling hypotheses: MSK determines MYC gene expression, so it is always needed for MYC activation; MAX activates MYC protein; AKT inhibits GSK3B, which in turn inactivates MYC protein  Translocation of ERK into the nucleus activates the mitogen activated and stress-activated protein kinase 1 (MSK1), a histone H3 kinase that can relax chromatin, thus making it more transcriptionally accessible. This alteration in the chromatin state induces MYC, a gene that encodes the c-Myc
- AKT: levels 0-1. AKT1 = v-akt murine thymoma viral oncogene homolog 1 AKT2 = v-akt murine thymoma viral oncogene homolog 2 AKT3 = v-akt murine thymoma viral oncogene homolog 3  VARIABLE: AKT (any isoform) phosphorylation level  Grb2 recruits the docking protein Gab1, which is tyrosine phosphorylated by FGFR, leading to recruitment and activation of the PI3K-Akt cell survival pathway. EGF stimulates a cell survival pathway mediated by phosphoinositide 3-kinase (PI3K) and the protein kinase Akt by an indirect mechanism in which tyrosine phosphorylation of the docking protein Gab1 or ErbB3 by EGFR leads to recrui
- PLCG: levels 0-1. PLCG1 = phospholipase C, gamma 1 PLCG2 = phospholipase C, gamma 2 (phosphatidylinositol-specific)  VARIABLE: PLCG (any isoform) phosphorylation level  Binding of FGF to FGFR leads to tyrosine phosphorylation of PLCgamma. PMID:1656221  Tyrosine phosphorylation of PLC-gamma by EGF receptor leads to its activation. PMID:2472219  Recruitment to the membrane and tyrosine phosphorylation enhance the enzymatic activity of PLC-g, leading to the formation of two second messengers, diacylglycerol (DAG) and inositol 1,4,5-trisphosphate (IP3). IP3 releases Ca2+ from internal stores, which in turn acts in
- PKC: levels 0-1. PRKCA = protein kinase C, alpha PRKCB = protein kinase C, beta PRKCG = protein kinase C, gamma  VARIABLE: PKC (any isoform) enzymatic activity  Recruitment to the membrane and tyrosine phosphorylation enhance the enzymatic activity of PLC-g, leading to the formation of two second messengers, diacylglycerol (DAG) and inositol 1,4,5-trisphosphate (IP3). IP3 releases Ca2+ from internal stores, which in turn acts in concert with DAG to translocate protein kinase C (PKC) to the cell membrane and stimulate its enzymatic activity. PMID:15567848  PKC may cause phosphorylation of EGFR, leading to a dec
- GADD45: levels 0-1. GADD45A = growth arrest and DNA-damage-inducible, alpha GADD45B = growth arrest and DNA-damage-inducible, beta GADD45G = growth arrest and DNA-damage-inducible, gamma  VARIABLE: GADD45 gene (any isoform) expression level  The GADD45 gene is inducible by various environmental stresses. Smad-dependent gene expression can provoke p38 activation in response to TGFbeta. GADD45beta was identified as the TGFbeta-inducible gene whose expression activates the p38 pathway. Expression of GADD45 genes in mammalian cells strongly activates co-expressed MTK1, as well as p38 and JNK, the MAPKs downstream of
- ELK1: levels 0-1. ELK1 = ELK1, member of ETS oncogene family  VARIABLE: ELK1 phosphorylation level  The rapid and efficient phosphorylation of Elk1 by ERKs is enabled by a direct interaction between the two proteins. PMID:16393692  ELK1 is a nuclear p38 target. PMID:20506250  ELK1 is a nuclear JNK target. ELK1 induces c-fos expression. PMID:11274345
- FOS: levels 0-1. FOS = FBJ murine osteosarcoma viral oncogene homolog  VARIABLE: FOS phosphorylation level  Further observations: ELK1 or CREB are supposed to induce FOS gene expression, ERK or RSK are supposed to activate it  AP-1 is a heterodimer comprised of bZIP transcription factors, typically c-Jun and JunD, along with members of the fos (usually c-Fos) and ATF (usually ATF2) families. All bZIP transcription factors contain leucine zippers that enable homo- and heterodimerisation, and AP-1 components are organised into Jun-Jun, Jun-Fos, or Jun-ATF dimers. ELK1 induces c-fos expression. PMID:11274345  FOS
- ATF2: levels 0-1. ATF2 = activating transcription factor 2  VARIABLE: ATF2 phosphorylation level  AP-1 is a heterodimer comprised of bZIP transcription factors, typically c-Jun and JunD, along with members of the fos (usually c-Fos) and ATF (usually ATF2) families. All bZIP transcription factors contain leucine zippers that enable homo- and heterodimerisation, and AP-1 components are organised into Jun-Jun, Jun-Fos, or Jun-ATF dimers. JNK and p38 can both phosphorylate ATF2 at Thr69 and Ser71. PMID:11274345
- JUN: levels 0-1. JUN = jun proto-oncogene  VARIABLE: JUN phosphorylation level  AP-1 is a heterodimer comprised of bZIP transcription factors, typically c-Jun and JunD, along with members of the fos (usually c-Fos) and ATF (usually ATF2) families. All bZIP transcription factors contain leucine zippers that enable homo- and heterodimerisation, and AP-1 components are organised into Jun-Jun, Jun-Fos, or Jun-ATF dimers. JNK can phosphorylate the c-Jun trans-activating domain at Ser63 and Ser73. JNKs, but not the ERKs or p38s, binds c-Jun quite strongly. PMID:11274345
- MSK: levels 0-1. RPS6KA4 = ribosomal protein S6 kinase, 90kDa, polypeptide 4 RPS6KA5 = ribosomal protein S6 kinase, 90kDa, polypeptide 5  VARIABLE: MSK (any isoform) phosphorylation level  MSK1 and MSK2 are potently activated (by phosphorylation) in vivo by ERK1/2 and p38 but not JNK. MSK1 mediates the mitogen-stimulated phoshphorylation of CREB. PMID:15187187  Translocation of ERK into the nucleus activates the mitogen activated and stress-activated protein kinase 1 (MSK1), a histone H3 kinase that can relax chromatin, thus making it more transcriptionally accessible. This alteration in the chromatin state in
- CREB: levels 0-1. CREB1 = cAMP responsive element binding protein 1  VARIABLE: CREB phosphorylation level  MSK1 mediates the mitogen-stimulated phoshphorylation of CREB. PMID:15187187  DUSP1, FOS and BCL2 are CREB target genes. PMID:19815709
- RSK: levels 0-1. RPS6KA1 = ribosomal protein S6 kinase, 90kDa, polypeptide 1 RPS6KA2 = ribosomal protein S6 kinase, 90kDa, polypeptide 2 RPS6KA3 = ribosomal protein S6 kinase, 90kDa, polypeptide 3 RPS6KA6 = ribosomal protein S6 kinase, 90kDa, polypeptide 6  VARIABLE: RSK (any isoform) phosphorylation level  RSK2 is a well known ERK substrate in the cytoplasm and has been shown to undergo autophosphorylation after ERK phosphorylation. PMID:15239952  Phosphorylation by both ERKs and their downstream RSKs can stabilise the c-Fos protein for several hours. The combination of these phosphorylations allows c-Fos sus
- SMAD: levels 0-1. SMAD2 = SMAD family member 2 SMAD3 = SMAD family member 3 SMAD4 = SMAD family member 4  VARIABLE: SMAD gene (any isoform) expression level  Smad-dependent gene expression can provoke p38 activation in response to TGFbeta. GADD45beta was identified as the TGFbeta-inducible gene whose expression activates the p38 pathway. PMID:21614932
- MTK1: levels 0-1. MAP3K4 = mitogen-activated protein kinase kinase kinase 4  VARIABLE: MTK1 phosphorylation level  The delayed activation of p38 by TGFbeta is mediated mainly by Smad-dependent GADD45beta expression and by its subsequent activation of MTK1. Expression of GADD45 genes in mammalian cells strongly activates co-expressed MTK1, as well as p38 and JNK, the MAPKs downstream of MTK1. PMID:21614932
- SPRY: levels 0-1. SPRY2 = sprouty homolog 2 (Drosophila)  VARIABLE: SPRY2 phosphorylation level  Spry is induced by activated ERK, through phosphorylation on Tyr55. It positively regulates EGFR signalling by sequestering Cbl, whereas it negatively regulates FGFR signalling by sequestering Grb2 from FSR2. PMID:15173823
- RAF: levels 0-1. RAF1 = v-raf-1 murine leukemia viral oncogene homolog 1 BRAF = v-raf murine sarcoma viral oncogene homolog B1 ARAF = v-raf murine sarcoma 3611 viral oncogene homolog  VARIABLE: RAF (any isoform) phosphorylation  Once activated, Raf family members are capable of initiating the phosphorylation cascade, whereby Raf activates MEK, and MEK in turn activates ERK. PMID:17496910  PKCalpha directly phosphorylates and activates Raf-1. PMID:8321321  Activated Ras recruits cytoplasmic Raf (MAPKKK) for activation. There are three mammalian serine/threonine Raf kinases: A-Raf, B-Raf, and Raf-1 (also known a
- GAB1: levels 0-1. GAB1 = GRB2-associated binding protein 1  VARIABLE: GAB1 phosphorylation level  Grb2 recruits the docking protein Gab1, which is tyrosine phosphorylated by EGFR or FGFR, leading to recruitment and activation of the PI3K-Akt cell survival pathway. PMID:15567848  Recruitment of PI 3-kinase by Gab1 results in a positive-feedback loop mediated by binding of the PH domain of Gab1 to the product of PI3-kinase activation, phosphatidylinositol-3,4,5-triphosphate. PMID:15199124
- PDK1: levels 0-1. PDK1 = pyruvate dehydrogenase kinase, isozyme 1  VARIABLE: PDK1 activation level  PDK1 is a PI3K target, leading to activation of p70 and subsequent cell growth. Signaling proteins with pleckstrin-homology (PH) domains accumulate at sites of PI3K activation by directly binding to PI(3,4,5)P3. Of particular interest are the protein serine-threonine kinases Akt and phosphoinositide-dependent kinase 1 (PDK1). Association with PI(3,4,5)P3 at the membrane brings these proteins into proximity and facilitates phosphorylation of Akt by PDK1. This phosphorylation stimulates the catalytic activity of Ak